MNXR114599: reaction in the MetaNetX namespace

Reaction: Antibiotic JI-20Ba = Antibiotic JI-20B
Mass and charge balanced.
Compounds:
- Antibiotic JI-20Ba (MNXM163749; keggC:C21269), C20H41N5O9, charge 0, SMILES CN[C@@H]1[C@@H](O)[C@@H](O[C@@H]2[C@@H](O)[C@H](O[C@H]3O[C@H]([C@H](C)N)[C@@H](O)[C@H](O)[C@H]3N)[C@@H](N)C[C@H]2N)OC[C@]1(C)O
- Antibiotic JI-20B (MNXM42251; chebi:81282), C20H41N5O9, charge 0, SMILES CN[C@@H]1[C@@H](O)[C@@H](O[C@@H]2[C@@H](O)[C@H](O[C@H]3O[C@H]([C@@H](C)N)[C@@H](O)[C@H](O)[C@H]3N)[C@@H](N)C[C@H]2N)OC[C@]1(C)O

The same reaction in each source database:
- KEGG R11301: Antibiotic JI-20B <=> Antibiotic JI-20Ba
